Oxidative phosphorylation, decreased leads to Decreased Na/K ATPase activity
Key event relationship 1810, AOP-Wiki
Upstream event: Oxidative phosphorylation, decreased
Downstream event: Decreased Na/K ATPase activity

Part of:
- Inhibition of complex I of the electron transport chain leading to chemical induced Fanconi syndrome (AOP 276)

Description:
A decrease in oxidative phosphorylation results in a limited resource in ATP, which limits the capacity of the cell to perform active transport across the plasma membrane. This, in turn, reduces the capacity for secondary transport, resulting in different rates on water and solutes transport compared to healthy proximal tubule cells.

Biological plausibility:
Both mitochondria and the Na/K ATPase are present in most cell types in mammals. Oxidative phosphorylation (OXPHOS) is the process by which the mitochondria produce most of the ATP used by the cell. In OXPHOS, the reducing equivalents (NADH and FADH2) produced during the catabolism of glucose and fatty acids fuel the electron transport chain (ETC) that provides the proton gradient needed ATP synthase to produce ATP from ADP and inorganic phosphate. This ATP can then be consumed by ATP-dependent processes such as the transport of sodium and potassium against their electrochemical gradients by the Na/K ATPase. When ATP levels are decreased in the cell, these ATP-dependent processes cannot take place. In the case of a decrease in Na/K ATPase activity, this results in a depolarisation of the plasma membrane, as well as a reduction in secondary active transport driven by the sodium gradient built up by the Na/K ATPase.

Empirical evidence:
In purified renal cell membranes, the activity of the Na/K ATPase is directly dependent on the concentration of ATP, Na+ and K+ (Jørgensen, 1986). In those conditions, concentrations of ATP below 1 mM drastically decreased the activity of the pump. Ratios of Na+/K+ also could affect Na/K ATPase activity.
Experiments with the mitochondrial electron transport chain (ETC) complex I blocker rotenone have shown a 30% inhibition of Na/K ATPase coupled to a 20% decrease in ATP in Jurkat cells exposed to 10 μM rotenone for 3h (Yin et al., 2009).
Drugs such as cisplatin (Nowak, 2002) have been shown to cause an inhibition of oxidative phosphorylation and a decrease in intracellular ATP followed by impairment of Na/K ATPase activity and sodium-related secondary transport in rabbit renal proximal tubule cells.

References:
Jørgensen, P. L. (1986). Structure, function and regulation of Na,K-ATPase in the kidney. Kidney International, 29(1), 10–20. https://doi.org/10.1038/KI.1986.3
Nowak, G. (2002). Protein kinase C-alpha and ERK1/2 mediate mitochondrial dysfunction, decreases in active Na+ transport, and cisplatin-induced apoptosis in renal cells. The Journal of Biological Chemistry, 277(45), 43377–88. https://doi.org/10.1074/jbc.M206373200
Yin, W., Li, X., Feng, S., Cheng, W., Tang, B., Shi, Y. L., & Hua, Z. C. (2009). Plasma membrane depolarization and Na,K-ATPase impairment induced by mitochondrial toxins augment leukemia cell apoptosis via a novel mitochondrial amplification mechanism. Biochemical Pharmacology, 78(2), 191–202.